Reaction: 2 ATP + MAP-kinase-MEK = 2 ADP + Phospho-MEK
Not balanced or not checked.
Compounds:
- ATP (MNXM3; chebi:30616), C10H12N5O13P3, charge -4, SMILES NC1=NC=NC2=C1N=CN2[C@@H]1O[C@H](COP(=O)([O-])OP(=O)([O-])OP(=O)([O-])[O-])[C@@H](O)[C@H]1O
- MAP-kinase-MEK (MNXM531693; seedM:cpd27440)
- ADP (MNXM40333; chebi:456216), C10H12N5O10P2, charge -3, SMILES NC1=NC=NC2=C1N=CN2[C@@H]1O[C@H](COP(=O)([O-])OP(=O)([O-])[O-])[C@@H](O)[C@H]1O
- Phospho-MEK (MNXM680534; seedM:cpd27860)

The same reaction in each source database:
- ModelSEED: 2 ATP + MAP-kinase-MEK = 2 ADP + Phospho-MEK

Names: RXN66-55.c

Source identifiers: ModelSEED rxn26992
MetaNetX MNXR177945
